Exosomal miR-155 from M1-polarized macrophages promotes EndoMT and impairs mitochondrial function in vascular endothelial cells after SCI
Exosomal miR-155 from M1-polarized macrophages promotes EndoMT and impairs mitochondrial function via activating NF-κB signaling pathway in vascular endothelial cells after traumatic spinal cord injury. Xuhui Ge, et al. Redox Biol. 2021 May;41:101932. PMC7967037, F11

Exosomal miR-155 from M1-polarized macrophages promotes EndoMT and impairs mitochondrial function in vascular endothelial cells after SCI. MiR-155 is transferred from M1-polarized macrophages to microvascular endothelial cells through exosomes, and internalized miR-155 targets and decreases SOCS6 which can ubiquitylate and degrade p65 in cytoplasm. The p65 proteasomal degradation is then suppressed and p65 nuclear translocation is upregulated, which subsequently promotes EndoMT and ROS generation in vascular endothelial cells.

Automatic matches of the figure's words to Homo sapiens gene names (unchecked): MIR155, RELA, SYT1, GORASP1, WNK1, EHD1
